OPN1SW (opsin 1 (cone pigments), short-wave-sensitive)
Signalling relations curated in SPIKE. Organism: Homo sapiens.

Member of: Rhodopsin-alpha (family)